Reaction: H(+) (MNXM1) + NADPH (MNXM738702) + L-glyceraldehyde (MNXM7478) = NADP(+) (MNXM5) + glycerol (MNXM89612)
Mass and charge balanced.

The same reaction in each source database:
- BiGG: Glycerol + Nicotinamide adenine dinucleotide phosphate = H+ + Nicotinamide adenine dinucleotide phosphate - reduced + L Glyceraldehyde C3H6O3
- KEGG: L-Glyceraldehyde + NADPH + H+ <=> Glycerol + NADP+
- MetaCyc: glycerol + NADP+ <= L-glyceraldehyde + NADPH + H+
- Rhea: glycerol + NADP(+) = L-glyceraldehyde + NADPH + H(+)
- SABIO-RK: H+ + NADPH + L-Glyceraldehyde = NADP+ + Glycerol
- ModelSEED: NADPH + H+ + L-Glycerose = NADP + Glycerol

Names: Alcohol dehydrogenase L glyceraldehyde to glycerol NADP; glycerol:NADP+ oxidoreductase (D/L-glyceraldehyde-forming); L-glyceraldehyde reductase; RXN-11382.c; alcohol dehydrogenase (L-glyceraldehyde to glycerol, NADP); glycerol 2-dehydrogenase (NADP(+)); alcohol dehydrogenase (NADP(+)); aldose reductase; D/L-glyceraldehyde reductase; glycerol dehydrogenase (NADP(+)); trans-1,2-dihydrobenzene-1,2-diol dehydrogenase
EC numbers: 1.1.1.156 (glycerol 2-dehydrogenase (NADP(+))); 1.1.1.2 (alcohol dehydrogenase (NADP(+))); 1.1.1.21 (aldose reductase); 1.1.1.372 (D/L-glyceraldehyde reductase); 1.1.1.72 (glycerol dehydrogenase (NADP(+))); 1.3.1.20 (trans-1,2-dihydrobenzene-1,2-diol dehydrogenase)
Source identifiers: BiGG ALCD19_L, KEGG R10563, MetaCyc RXN-11382, Rhea 38111, SABIO-RK 10025, ModelSEED rxn09954
MetaNetX MNXR95710
